A compound

## Reactions
- 5-Chloro-1H-pyrrole-2-carbonyl-[peptidyl-carrier protein] + FADH2 + Cl- + Oxygen <=> this compound + FAD + 2 H2O (R12022, EC 1.14.19.56)
- Pyrrole-2-carbonyl-[pcp] + 2 FADH2 + 2 Cl- + 2 Oxygen <=> this compound + 2 FAD + 4 H2O (R12023, EC 1.14.19.56)

The compound described above: 4,5-Dichloro-1H-pyrrole-2-carbonyl-[peptidyl-carrier protein]
KEGG compound C21856
